Organism: Homo sapiens
Source: miRTarBase
Content: experimentally tested microRNA to target interactions; genes are those of the organism named

Weak evidence from HITS-CLIP, PMID 19536157 (3):
TMEM131L, KIAA1586, GMDS

Weak evidence from HITS-CLIP, PMID 23313552 (2):
- NIP7 (nucleolar pre-rRNA processing protein NIP7)
- SESTD1 (SEC14 and spectrin domain containing 1)

Weak evidence from HITS-CLIP, PMID 23824327 (6):
BCL2L15 EXO5 RBM8A SLC35G1 TMEM181 ZNF507

Weak evidence from HITS-CLIP, PMID 27418678 (1):
- MIEF1 (mitochondrial elongation factor 1)

Weak evidence from PAR-CLIP, PMID 20371350 (3):
RREB1 TET3 ZNF146

Weak evidence from PAR-CLIP, PMID 21572407 (2):
RAB5B, TNFRSF11A

Weak evidence from PAR-CLIP, PMID 22012620 (2):
- LSAMP (limbic system associated membrane protein)
- MON1B (MON1 vesicular trafficking associated B)

Weak evidence from PAR-CLIP, PMID 23446348 (1):
- HOXC11 (homeobox C11)

Weak evidence from PAR-CLIP, PMID 23592263 (4):
PIM3, RFX2, STX16, TSR1

Weak evidence from PAR-CLIP, PMID 26701625 (1):
MYO18A

Weak evidence from PAR-CLIP, PMID 27292025 (2):
CFAP97D1, PROSER3

microRNA: hsa-miR-3150b-5p
